# Tesevatinib (USAN/INN)
KEGG drug D11772

Properties:
  Formula: C24H25Cl2FN4O2
  Exact mass: 490.1339
  Mol weight: 491.38

Efficacy:
  Antineoplastic, Receptor tyrosine kinase inhibitor

Targets:
  EGFR
  ERBB2 (HER2, CD340)
  EPHB4
  VEGFR2 (KDR)
  VEGFR3 (FLT4)

Pathways of the targets:
  EGFR tyrosine kinase inhibitor resistance (hsa01521)
  MAPK signaling pathway (hsa04010)
  PI3K-Akt signaling pathway (hsa04151)
  Pathways in cancer (hsa05200)

Class:
  Antineoplastic
  DG01918  Tyrosine kinase inhibitor
  DG01917  Receptor tyrosine kinase inhibitor

Classification:
  Drug groups > Antineoplastic > DG01918  Tyrosine kinase inhibitor > DG01917  Receptor tyrosine kinase inhibitor > DG03101  Tesevatinib
  Target-based classification of drugs > Protein kinases > Receptor tyrosine kinases (RTK) > EGFR family > EGFR
  Target-based classification of drugs > Protein kinases > Receptor tyrosine kinases (RTK) > EGFR family > ERBB2 (HER2, CD340)
  Target-based classification of drugs > Protein kinases > Receptor tyrosine kinases (RTK) > VEGFR family > VEGFR2 (KDR)
  Target-based classification of drugs > Protein kinases > Receptor tyrosine kinases (RTK) > VEGFR family > VEGFR3 (FLT4)
  Target-based classification of drugs > Protein kinases > Receptor tyrosine kinases (RTK) > EPH family > EPHB4

Comment:
  Treatment of cancer and polycystic kidney disease
  Chemical structure group: DG03101

Cross-references:
  CAS: 781613-23-8
  PubChem: 405226638
